Pathway: spermidine biosynthesis
Organism: Escherichia coli O8 (strain IAI1)

Class: Amine and polyamine biosynthesis

Sub-pathway: spermidine from putrescine
Step 1 of 1: Polyamine aminopropyltransferase, gene speE (ECIAI1_0119), UniProt B7M162, EC 2.5.1.16
  S-adenosyl 3-(methylsulfanyl)propylamine + putrescine = S-methyl-5'-thioadenosine + spermidine + H(+) [RHEA:12721]
  Location: Cytoplasm
  Function: Catalyzes the irreversible transfer of a propylamine group from the amino donor S-adenosylmethioninamine (decarboxy-AdoMet) to putrescine (1,4-diaminobutane) to yield spermidine.
  Evidence for the pathway: by sequence model
